Organism: Shigella sonnei (strain Ss046)

Sub-pathway: ppGpp from GTP
Step 2 of 2: Guanosine-5'-triphosphate,3'-diphosphate pyrophosphatase, gene gppA (SSON_3950), UniProt Q3YVI5, EC 3.6.1.40
  guanosine 3'-diphosphate 5'-triphosphate + H2O = guanosine 3',5'-bis(diphosphate) + phosphate + H(+) [RHEA:13073]
  Evidence for the pathway: by sequence model

Pathway: ppGpp biosynthesis (purine metabolism) in Shigella sonnei (strain Ss046).
